ModelSEED biochemistry: transport reactions without an EC number (part 4 of 32)

5116 reactions.

CO2 [outside] <=> CO2 [inside]
  CO2 transporter via diffusion (periplasm), rxn08238; dG'0 0.0 +/- 0.0 kcal/mol (Group contribution); MetaCyc TRANS-RXN0-545; BiGG CO2t, CO2tex, CO2tg, CO2tm, CO2tn, CO2tp; also called CO2 transport; CO2 transport (diffusion); CO2 transport out via diffusion; CO2 transport via diffusion; obsolete duplicate of rxn05467, rxn08237, rxn09706, rxn09775, rxn09821, rxn09860, rxn09876, rxn31163, rxn33396
H2O [inside] + ATP [inside] + Co2+ [inside] => ADP [inside] + Phosphate [inside] + H+ [inside] + Co2+ [outside]
  Cobalt (Co+2) ABC transporter (periplasm), rxn08239; dG'0 -6.3 +/- 0.1 kcal/mol (eQuilibrator); MetaCyc TRANS-RXN-459; BiGG COBALT2abcpp; also called Cobalt (Co+2) ABC transporter
H+ [outside] + Co2+ [inside] <=> H+ [inside] + Co2+ [outside]
  cobalt (Co+2) transport out via proton antiport (periplasm), rxn08240; BiGG COBALT2t3pp, COBALTt, COBALTt3; also called cobalt (Co+2) transport out via proton antiport; cobalt transp or t out via proton antip or ter; cobalt transport out via proton antiporter
Co2+ [inside] <=> Co2+ [outside]
  cobalt (Co+2) transport via diffusion (extracellular to periplasm), rxn08241; MetaCyc TRANS-RXN-141A, TRANS-RXN0-585; BiGG COBALT2tex, COBALT2tpp, COBALTt5, COBALTt5i; Rhea 28578, 28579, 28580, 28581; also called Co2+ export; TRANS-RXN-141A.cp; cobalt (Co+2) transport via diffusion; cobalt transport in via permease (no H+)
Co2+ [outside] <=> Co2+ [inside]
  TRANS-RXN-141A.cp, rxn08242; MetaCyc TRANS-RXN-141A, TRANS-RXN0-585; BiGG COBALT2tex, COBALT2tpp, COBALTt5, COBALTt5i; Rhea 28578, 28579, 28580, 28581; also called Co2+ export; cobalt (Co+2) transport via diffusion; cobalt transport in via permease (no H+); cobalt transport in/out via permease (no H+); obsolete duplicate of rxn08241, rxn10474
H2O [inside] + ATP [inside] + core oligosaccharide lipid A [inside] => ADP [inside] + Phosphate [inside] + H+ [inside] + core oligosaccharide lipid A [outside]
  core oligosaccharide lipid A transport via ABC system (periplasm), rxn08243; dG'0 -6.3 +/- 0.1 kcal/mol (eQuilibrator); BiGG COLIPAabcpp; also called core oligosaccharide lipid A transport via ABC system
core oligosaccharide lipid A [outside] <=> core oligosaccharide lipid A [inside]
  core oligosaccharide lipid A transport via vector (periplasm to extracellular), rxn08244; BiGG COLIPAtex; also called core oligosaccharide lipid A transport via vector
H2O [inside] + ATP [inside] + coprogen [outside] => ADP [inside] + Phosphate [inside] + H+ [inside] + coprogen [inside]
  coprogen transport via ABC system (periplasm), rxn08245; dG'0 -6.3 +/- 0.1 kcal/mol (eQuilibrator); MetaCyc TRANS-RXN-297; BiGG CPGNabcpp; also called coprogen transport via ABC system
H+ [outside] + coprogen [third compartment] <=> H+ [inside] + coprogen [outside]
  Coprogen transport via ton system (extracellular), rxn08250; BiGG CPGNtonex; also called Coprogen transport via ton system
H+ [outside] + coprogen unloaded (no Fe(III)) [outside] <=> H+ [inside] + coprogen unloaded (no Fe(III)) [third compartment]
  coprogen unloaded secretion (extracellular), rxn08251; BiGG CPGNUtex; also called coprogen unloaded secretion
H+ [outside] + coprogen unloaded (no Fe(III)) [inside] <=> H+ [inside] + coprogen unloaded (no Fe(III)) [outside]
  coprogen unloaded secretion, rxn08252; BiGG CPGNUtpp
H2O [inside] + ATP [inside] + Carnitine [outside] => ADP [inside] + Phosphate [inside] + H+ [inside] + Carnitine [inside]
  L-carnitine transport via ABC system (periplasm), rxn08253; dG'0 -6.3 +/- 0.1 kcal/mol (eQuilibrator); MetaCyc TRANS-RXN-450; BiGG CRNabc, CRNabcpp; Rhea 38719, 38720, 38721, 38722; also called Carnitine-ABC transport; L-carnitine transport via ABC system; obsolete duplicate of rxn05180
H2O [inside] + ATP [inside] + D-Carnitine [outside] => ADP [inside] + Phosphate [inside] + H+ [inside] + D-Carnitine [inside]
  D-carnitine transport via ABC system (periplasm), rxn08259; dG'0 -6.3 +/- 0.1 kcal/mol (eQuilibrator); BiGG CRNDabcpp; also called D-carnitine transport via ABC system
H+ [outside] + D-Carnitine [outside] <=> H+ [inside] + D-Carnitine [inside]
  D-carnitine outward transport (H+ antiport), rxn08261; BiGG CRNDt2rpp
H+ [outside] + Carnitine [outside] <=> H+ [inside] + Carnitine [inside]
  L-carnitine outward transport (H+ antiport), rxn08262; BiGG CRNt2rpp; also called L-Carnitine transport via proton symport
Carnitine [outside] + gamma-butyrobetaine [inside] <=> Carnitine [inside] + gamma-butyrobetaine [outside]
  TRANS-RXN-100.cp, rxn08263; MetaCyc TRANS-RXN-100; BiGG CRNt7, CRNt7pp; Rhea 29427, 29428, 29429, 29430; also called Carnitine/butyrobetaine antiporter; L-carnitine:gamma-butyrobetaine antiport
Carnitine [outside] + D-Carnitine [inside] <=> Carnitine [inside] + D-Carnitine [outside]
  L-carnitine/D-carnitine antiporter (periplasm), rxn08264; BiGG CRNt8pp; also called L-carnitine/D-carnitine antiporter
Carnitine [inside] <=> Carnitine [outside]
  L-carnitine transport via diffusion (extracellular to periplasm), rxn08265; BiGG AGP2, CRNt, CRNtex, CRNtim, CRNtp, U124; Rhea 34959, 34960, 34961, 34962; also called General amino acid permease AGP2; L-carnitine reversible transport; L-carnitine transport via diffusion; Transport of carnitine
H+ [outside] + Cytosine [outside] <=> H+ [inside] + Cytosine [inside]
  TRANS-RXN-116.cp, rxn08266; MetaCyc TRANS-RXN-116, TRANS-RXN-199; BiGG CSNt2, CSNt2pp, FCY21_1, FCY22_1, FCY2_1, YGL186C_1; Rhea 29935, 29936, 29937, 29938; also called Purine-cytosine permease FCY2; TRANS-RXN-199.ce; cytosine transport in via proton symport; cytosine:proton symport; obsolete duplicate of rxn05527
Cytosine [inside] <=> Cytosine [outside]
  cytosine transport via diffusion (extracellular to periplasm), rxn08267; BiGG CSNtex; also called cytosine transport via diffusion
H2O [inside] + ATP [inside] + crotonobetaine [outside] => ADP [inside] + Phosphate [inside] + H+ [inside] + crotonobetaine [inside]
  crotonobetaine transport via ABC system (periplasm), rxn08268; dG'0 -6.3 +/- 0.1 kcal/mol (eQuilibrator); BiGG CTBTabcpp; also called Crotono-betaine ABC transport; Crotonobetaine transport in via ABC system; crotonobetaine transport via ABC system; obsolete duplicate of rxn05192
H+ [outside] + crotonobetaine [outside] <=> H+ [inside] + crotonobetaine [inside]
  cronobetaine outward transport (H+ antiport), rxn08270; BiGG CTBTt2rpp
Cu2+ [inside] <=> Cu2+ [outside]
  copper (Cu+2) transport via diffusion (extracellular to periplasm), rxn08273; MetaCyc RXN0-14; BiGG CU2tex, CU2tpp; Rhea 28703, 28704, 28705, 28706; also called RXN0-14.cd; RXN0-14.ce; RXN0-14.cp; copper (Cu+2) transport via diffusion; obsolete duplicate of rxn05212, rxn08274, rxn38516
Cu2+ [outside] <=> Cu2+ [inside]
  RXN0-14.cp, rxn08274; MetaCyc RXN0-14; BiGG CU2tex, CU2tpp; Rhea 28703, 28704, 28705, 28706; also called RXN0-14.cd; RXN0-14.ce; copper (Cu+2) transport via diffusion; copper transport in via permease (no H+); obsolete duplicate of rxn05212, rxn08273, rxn38516
Cu2+ [inside] + H+ [outside] <=> Cu2+ [outside] + H+ [inside]
  copper transport out via proton antiport, rxn08275; BiGG CUt3
HCN [inside] <=> HCN [outside]
  Cyanide transport via diffusion (extracellular to periplasm), rxn08276; BiGG CYANtex; also called Cyanide transport via diffusion
H+ [outside] + Cyanate [outside] <=> H+ [inside] + Cyanate [inside]
  Cyanate transport via proton symport (periplasm), rxn08278; BiGG CYNTt2, CYNTt2pp; Rhea 29231, 29232, 29233, 29234; also called Cyanate transport via proton symport
Cyanate [inside] <=> Cyanate [outside]
  Cyanate transport via diffusion (extracellular to periplasm), rxn08279; MetaCyc TRANS-RXN-14; BiGG CYNTtex; also called Cyanate transport via diffusion; TRANS-RXN-14.cp
H2O [inside] + ATP [inside] + L-Cysteine [inside] => ADP [inside] + Phosphate [inside] + H+ [inside] + L-Cysteine [outside]
  RXN0-3.cp, rxn08280; dG'0 -6.3 +/- 0.1 kcal/mol (eQuilibrator); MetaCyc RXN0-3; BiGG CYSabc2, CYSabc2pp; Rhea 29783, 29784, 29785, 29786; also called L-cysteine export via ABC system
H2O [inside] + ATP [inside] + D-Cysteine [outside] => ADP [inside] + Phosphate [inside] + H+ [inside] + D-Cysteine [inside]
  D-cysteine uptake via ABC system (periplasm), rxn08282; dG'0 -6.3 +/- 0.1 kcal/mol (eQuilibrator); BiGG CYSDabcpp; also called D-cysteine uptake via ABC system
D-Cysteine [inside] <=> D-Cysteine [outside]
  D-cysteine transport via diffusion (extracellular to periplasm), rxn08283; BiGG CYSDtex; also called D-cysteine transport via diffusion
L-Cysteine [inside] <=> L-Cysteine [outside]
  L-cysteine transport via diffusion (extracellular to periplasm), rxn08284; MetaCyc RXN0-1924; BiGG CYStex, CYStpp; Rhea 29655, 29656, 29657, 29658; also called EX_cys_L_e; L-cysteine export; L-cysteine export via facilitated transport; L-cysteine transport via diffusion
L-Cysteine [inside] <=> L-Cysteine [outside]
  RXN0-1924.cp, rxn08286; MetaCyc RXN0-1924; BiGG CYStex, CYStpp; Rhea 29655, 29656, 29657, 29658; also called EX_cys_L_e; L-cysteine export; L-cysteine export via facilitated transport; L-cysteine transport via diffusion; obsolete duplicate of rxn08284, rxn10998, rxn32728, rxn34361
0.5 O2 [inside] + 2 H+ [inside] + Menaquinol 8 [inside] => H2O [inside] + 2 H+ [outside] + Menaquinone 8 [inside]
  cytochrome oxidase bd (menaquinol-8: 2 protons) (periplasm), rxn08287; BiGG CYTBD2, CYTBD2pp; also called cytochrome oxidase bd (menaquinol-8: 2 protons)
0.5 O2 [inside] + 2 H+ [inside] + Ubiquinol-8 [inside] => H2O [inside] + 2 H+ [outside] + Ubiquinone-8 [inside]
  cytochrome oxidase bd (ubiquinol-8: 2 protons) (periplasm), rxn08288; BiGG CYTBD, CYTBDpp; also called cytochrome oxidase bd (ubiquinol-8: 2 protons)
H+ [outside] + Cytidine [outside] <=> H+ [inside] + Cytidine [inside]
  TRANS-RXN-108B.cp, rxn08289; MetaCyc TRANS-RXN-108B; BiGG CYTDt2, CYTDt2pp, CYTDt2r, CYTDt2rpp, U176, U186; Rhea 29983, 29984, 29985, 29986; also called Cytidine ion-coupled transport; Transport of cytidine; cytidine transport in via proton symport; cytidine transport in via proton symport, reversible; obsolete duplicate of rxn05198
Cytidine [inside] <=> Cytidine [outside]
  cytidine transport via diffusion (extracellular to periplasm), rxn08290; BiGG CYTDtex, LCYSTintv; also called EX_cytd_e; L-cystine transport via proton symport; cytidine transport via diffusion
H+ [outside] + Deoxyadenosine [outside] <=> H+ [inside] + Deoxyadenosine [inside]
  TRANS-RXN-108C.cp, rxn08292; MetaCyc TRANS-RXN-108C; BiGG DADNt2, DADNt2pp, U182, U188, U198; Rhea 29979, 29980, 29981, 29982; also called Transport of deoxyadenosine; deoxyadenosine transport in via proton symport; deoxyadenosine:proton symport; deoxyadenosinetransportinviaprotonsymport; obsolete duplicate of rxn05317
Deoxyadenosine [inside] <=> Deoxyadenosine [outside]
  deoxyadenosine transport via diffusion (extracellular to periplasm), rxn08293; BiGG DADNtex; also called EX_dad_2_e; deoxyadenosine transport via diffusion
D-Alanine [inside] <=> D-Alanine [outside]
  D-Alanine transport via diffusion (extracellular to periplasm), rxn08302; dG'0 0.0 +/- 0.8 kcal/mol (Group contribution); BiGG DALAtex; Rhea 70711, 70712, 70713, 70714; also called D-Alanine transport via diffusion; EX_ala_D_e; transport of d-alanine (passive)
dAMP [inside] <=> dAMP [outside]
  dAMP transport via diffusion (extracellular to periplasm), rxn08303; BiGG DAMPtex; also called dAMP transport via diffusion
Cadaverine [inside] <=> Cadaverine [outside]
  1,5-Diaminopentane transport via diffusion (extracellular to periplasm), rxn08305; BiGG DAPtex; also called 1,5-Diaminopentane transport via diffusion
Decanoate [inside] <=> Decanoate [outside]
  Decanoate transport via diffusion (extracellular to periplasm), rxn08314; MetaCyc TRANS-RXN-356; BiGG DCAtex, FA100tp, Uc10; also called Decanoate transport via diffusion; Fatty acid permease; decanoate export; fatty acid transport
dCMP [inside] <=> dCMP [outside]
  dCMP transport via diffusion (extracellular to periplasm), rxn08315; BiGG DCMPtex; also called dCMP transport via diffusion
H+ [outside] + Deoxycytidine [outside] <=> H+ [inside] + Deoxycytidine [inside]
  TRANS-RXN-108D.cp, rxn08316; MetaCyc TRANS-RXN-108D; BiGG DCYTt2, DCYTt2pp, U183, U189, U199; Rhea 29975, 29976, 29977, 29978; also called Deoxycytidine ion-coupled transport; Transport of deoxycytidine; deoxycytidine transport in via proton symport; deoxycytidine:proton symport; obsolete duplicate of rxn05205
Deoxycytidine [inside] <=> Deoxycytidine [outside]
  deoxycytidine transport via diffusion (extracellular to periplasm), rxn08317; BiGG DCYTtex; also called EX_dcyt_e; deoxycytidine transport via diffusion
ddca [inside] <=> ddca [outside]
  Fatty acid (dodecanoate) transport via facilitated irreversible diffusion (extracellular to periplasm), rxn08318; BiGG DDCAtex, DDCAtexi, FA120tp, Uc12; also called Fatty acid (dodecanoate) transport via diffusion; Fatty acid (dodecanoate) transport via facilitated irreversible diffusion; Fatty acid permease; fatty acid transport
H+ [outside] + 2-keto-3-deoxygluconate [outside] <=> H+ [inside] + 2-keto-3-deoxygluconate [inside]
  TRANS-RXN-113.cp, rxn08319; MetaCyc TRANS-RXN-113; BiGG DDGLCNt2, DDGLCNt2r, DDGLCNt2rpp; Rhea 29943, 29944, 29945, 29946; also called 2-dehydro-3-deoxy-D-gluconate transport via proton symport, reversible; 2-dehydro-3-deoxy-D-gluconate:proton symport; obsolete duplicate of rxn05681
2-keto-3-deoxygluconate [inside] <=> 2-keto-3-deoxygluconate [outside]
  2-dehydro-3-deoxy-D-gluconate transport via diffusion (extracellular to periplasm), rxn08320; BiGG DDGLCNtex; also called 2-dehydro-3-deoxy-D-gluconate transport via diffusion
dGMP [inside] <=> dGMP [outside]
  dGMP transport via diffusion (extracellular to periplasm), rxn08322; BiGG DGMPtex; also called dGMP transport via diffusion
H+ [outside] + Deoxyguanosine [outside] <=> H+ [inside] + Deoxyguanosine [inside]
  deoxyguanosine transport in via proton symport (periplasm), rxn08323; MetaCyc TRANS-RXN-475; BiGG DGSNt2, DGSNt2pp, U181, U197; also called Transport of deoxyguanosine; deoxyguanosine transport in via proton symport; deoxyguanosine:proton symport
Deoxyguanosine [inside] <=> Deoxyguanosine [outside]
  deoxyguanosine transport via diffusion (extracellular to periplasm), rxn08324; BiGG DGSNtex; also called deoxyguanosine transport via diffusion
Glycerone [inside] <=> Glycerone [outside]
  Dihydroxyacetone transport via diffusion (extracellular to periplasm), rxn08325; dG'0 0.0 +/- 1.0 kcal/mol (Group contribution); MetaCyc TRANS-RXN0-559; BiGG DHAt, DHAtex, DHAtpp; also called Dihydroxyacetone transport via diffusion; Dihydroxyacetone transport via facilitated diffusion; obsolete duplicate of rxn05532, rxn08326
Glycerone [outside] <=> Glycerone [inside]
  Dihydroxyacetone transport via facilitated diffusion (periplasm), rxn08326; dG'0 0.0 +/- 1.0 kcal/mol (Group contribution); MetaCyc TRANS-RXN0-559; BiGG DHAt, DHAtex, DHAtpp; also called Dihydroxyacetone transport via diffusion; Dihydroxyacetone transport via facilitated diffusion; obsolete duplicate of rxn05532, rxn08325
dIMP [inside] <=> dIMP [outside]
  dIMP transport via diffusion (extracellular to periplasm), rxn08342; BiGG DIMPtex; also called dIMP transport via diffusion
H+ [outside] + Deoxyinosine [outside] <=> H+ [inside] + Deoxyinosine [inside]
  TRANS-RXN-108E.cp, rxn08343; MetaCyc TRANS-RXN-108E; BiGG DINSt2, DINSt2pp, U180, U196; Rhea 29971, 29972, 29973, 29974; also called Transport of deoxyinosine; deoxyinosine transport in via proton symport; deoxyinosine:proton symport
Deoxyinosine [inside] <=> Deoxyinosine [outside]
  deoxyinosine transport via diffusion (extracellular to periplasm), rxn08344; BiGG DINStex; also called deoxyinosine transport via diffusion
H+ [outside] + D-Lactate [outside] <=> H+ [inside] + D-Lactate [inside]
  D-lactate transport via proton symport (periplasm), rxn08350; dG'0 0.0 +/- 0.7 kcal/mol (Group contribution); MetaCyc TRANS-RXN0-515; BiGG D-LACt2, D-LACt2pp, D-LACtm; also called D-lactate transport; D-lactate transport via proton symport; lactate:proton symport
D-Lactate [inside] <=> D-Lactate [outside]
  D-lactate transport via diffusion (extracellular to periplasm), rxn08351; dG'0 0.0 +/- 0.7 kcal/mol (Group contribution); BiGG D-LACtex; also called D-lactate transport via diffusion
DMSO [inside] + Menaquinol 8 [outside] => H2O [inside] + Methyl sulfide [inside] + Menaquinone 8 [outside]
  Dimethyl sulfoxide reductase (Menaquinol 8) (periplasm), rxn08355; BiGG DMSOR1e, DMSOR1pp; also called Dimethyl sulfoxide reductase (Menaquinol 8)
DMSO [inside] + 2-Demethylmenaquinol 8 [outside] => H2O [inside] + Methyl sulfide [inside] + 2-Demethylmenaquinone 8 [outside]
  Dimethyl sulfoxide reductase (Demethylmenaquinol 8) (periplasm), rxn08357; BiGG DMSOR2e, DMSOR2pp; also called Dimethyl sulfoxide reductase (Demethylmenaquinol 8)
DMSO [inside] <=> DMSO [outside]
  Dimethyl sulfoxide transport via diffusion (extracellular to periplasm), rxn08358; MetaCyc TRANS-RXN0-273; BiGG DMSOtex; Rhea 29699, 29700, 29701, 29702; also called Dimethyl sulfoxide transport via diffusion; TRANS-RXN0-273.cp; dimethyl sulfoxide diffusion
Methyl sulfide [inside] <=> Methyl sulfide [outside]
  Dimethyl sulfide transport via diffusion (extracellular to periplasm), rxn08359; BiGG DMSt, DMStex; also called Dimethyl sulfide Transport; Dimethyl sulfide transport via diffusion
Dopamine [inside] <=> Dopamine [outside]
  dopamine transport via diffusion (extracellular to periplasm), rxn08363; BiGG DOPAtex; also called dopamine transport via diffusion
2 H+ [inside] + periplasmic protein disulfide isomerase I (reduced) [outside] + Ubiquinone-8 [inside] <=> periplasmic protein disulfide isomerase I (oxidized) [outside] + Ubiquinol-8 [inside]
  DsbA protein reoxidation reaction (aerobic), rxn08366; BiGG DSBAO1; not balanced as written (CI:-2)
2 H+ [inside] + periplasmic protein disulfide isomerase I (reduced) [outside] + Menaquinone 8 [inside] <=> periplasmic protein disulfide isomerase I (oxidized) [outside] + Menaquinol 8 [inside]
  DsbA protein reoxidation reaction (anaerobic), rxn08367; BiGG DSBAO2; not balanced as written (CI:-2)
D-Serine [inside] <=> D-Serine [outside]
  D-serine transport via diffusion (extracellular to periplasm), rxn08373; dG'0 0.0 +/- 0.9 kcal/mol (Group contribution); MetaCyc TRANS-RXN0-495; BiGG DSERtex; Rhea 29455, 29456, 29457, 29458; also called D-serine transport via diffusion; EX_ser_D_e; TRANS-RXN0-495.cp; transport of d-serine (passive)
dTMP [inside] <=> dTMP [outside]
  dTMP transport via diffusion (extracellular to periplasm), rxn08374; BiGG DTMPtex; also called dTMP transport via diffusion
dUMP [inside] <=> dUMP [outside]
  dUMP transport via diffusion (extracellular to periplasm), rxn08375; BiGG DUMPtex, DUMPtn; also called dUMP transport; dUMP transport via diffusion
H+ [outside] + Deoxyuridine [outside] <=> H+ [inside] + Deoxyuridine [inside]
  TRANS-RXN-108F.cp, rxn08376; MetaCyc TRANS-RXN-108F; BiGG DURIt2, DURIt2pp, U184, U190, U200; Rhea 29967, 29968, 29969, 29970; also called Transport of deoxyuridine; deoxyuridine transport in via proton symport; deoxyuridine:proton symport; deoxyuridinetransportinviaprotonsymport
Deoxyuridine [inside] <=> Deoxyuridine [outside]
  deoxyuridine transport via diffusion (extracellular to periplasm), rxn08377; BiGG DURItex; also called EX_duri_e; deoxyuridine transport via diffusion
(enterobacterial common antigen)x4 core oligosaccharide lipid A [outside] <=> (enterobacterial common antigen)x4 core oligosaccharide lipid A [inside]
  enterobacterial common antigen (x4) core oligosaccharide lipid A transport (periplasm to extracellular), rxn08406; BiGG ECA4COLIPAtex; also called enterobacterial common antigen (x4) core oligosaccharide lipid A transport
Undecaprenyl-diphospho N-acetylglucosamine-N-acetylmannosaminuronate-N-acetamido-4,6-dideoxy-D-galactose [inside] <=> Undecaprenyl-diphospho N-acetylglucosamine-N-acetylmannosaminuronate-N-acetamido-4,6-dideoxy-D-galactose [outside]
  TRANS-RXN0-279.cp, rxn08411; MetaCyc TRANS-RXN0-279; BiGG ECAtpp; also called enterobacterial common antigen transferase (flippase)
phosphoethanolamine KDO(2)-lipid (A) [outside] <=> phosphoethanolamine KDO(2)-lipid (A) [inside]
  phosphoethanolamine lipid A transport via vector (periplasm to extracellular), rxn08419; BiGG ENLIPAtex; also called phosphoethanolamine lipid A transport via vector
Aminoethanol [inside] <=> Aminoethanol [outside]
  ethanolamine transport via diffusion (extracellular), rxn08424; dG'0 0.0 +/- 0.8 kcal/mol (Group contribution); MetaCyc TRANS-RXN0-476; BiGG ETHAt, ETHAtex; Rhea 32747, 32748, 32749, 32750; also called TRANS-RXN0-476.cp; ethanolamine transport via diffusion
H2O [inside] + ATP [inside] + ethanesulfonate [outside] => ADP [inside] + Phosphate [inside] + H+ [inside] + ethanesulfonate [inside]
  ethanesulfonate transport via ABC system (periplasm), rxn08425; dG'0 -6.3 +/- 0.1 kcal/mol (eQuilibrator); BiGG ETHSO3abcpp; also called ethanesulfonate transport via ABC system; transport of ethane sulfonate (primary active atp); obsolete duplicate of rxn05552
ethanesulfonate [inside] <=> ethanesulfonate [outside]
  ethanesulfonate transport via diffusion (extracellular to periplasm), rxn08426; BiGG ETHSO3tex; also called ethanesulfonate transport via diffusion
H+ [outside] + Ethanol [outside] <=> H+ [inside] + Ethanol [inside]
  ethanol reversible transport via proton symport (periplasm), rxn08427; BiGG ETOHt2r, ETOHt2rpp, ETOHt4; also called ethanol reversible transport via proton symport; ethanolreversibletransportviaprotonsymport
Ethanol [inside] <=> Ethanol [outside]
  ethanol transport via diffusion (extracellular to periplasm), rxn08428; MetaCyc TRANS-RXN0-546; BiGG ETOHt, ETOHt1, ETOHtex, ETOHtm, U111, U204; Rhea 35267, 35268, 35269, 35270; also called EX_etoh_e; Passive diffusion of ethanol; Transport of ethanol; ethanol diffusion
2 Phosphate [inside] + D-fructose-6-phosphate [outside] <=> 2 Phosphate [outside] + D-fructose-6-phosphate [inside]
  Fructose-6-phosphate transport via phosphate antiport (periplasm), rxn08431; BiGG F6Pt6_i2; also called Fructose-6-phosphate transport via phosphate antiport; obsolete duplicate of rxn05554
D-fructose-6-phosphate [inside] <=> D-fructose-6-phosphate [outside]
  fructose 6-phosphate transport via diffusion (extracellular to periplasm), rxn08432; BiGG F6Pt6_2pp, F6Ptex; also called Fructose-6-phosphate transport via phosphate antiport; fructose 6-phosphate transport via diffusion
Formaldehyde [inside] <=> Formaldehyde [outside]
  formaldehyde transport via diffusion (extracellular to periplasm), rxn08461; BiGG FALDtex, FALDtpp; also called formaldehyde transport via diffusion
Formaldehyde [outside] <=> Formaldehyde [inside]
  formaldehyde transport via diffusion (periplasm), rxn08462; BiGG FALDtex, FALDtpp; also called formaldehyde transport via diffusion; obsolete duplicate of rxn08461, rxn33660
H2O [inside] + ATP [inside] + Fe+2 [outside] => ADP [inside] + Phosphate [inside] + H+ [inside] + Fe+2 [inside]
  iron (II) transport via ABC system (periplasm), rxn08472; dG'0 -6.3 +/- 0.1 kcal/mol (eQuilibrator); BiGG FE2abc, FE2abcpp; also called iron (II) transport via ABC system; iron-IItransportviaABCsystem; obsolete duplicate of rxn05555
H+ [outside] + Fe+2 [outside] <=> H+ [inside] + Fe+2 [inside]
  Transport of Fe2+, rxn08473; MetaCyc RXN0-2421; BiGG FE2t2pp; Rhea 29579, 29580, 29581, 29582; also called Fe2+:proton symport; iron (II) transport in via proton symport
H+ [outside] + Fe+2 [inside] <=> H+ [inside] + Fe+2 [outside]
  RXN0-6.cp, rxn08474; MetaCyc RXN0-6; BiGG FE2t3pp; Rhea 29439, 29440, 29441, 29442; also called Fe2+:proton antiport; TRANS-RXNBWI-115525; iron (Fe+2) transport out via proton antiport
Fe+2 [inside] <=> Fe+2 [outside]
  iron (II) transport via diffusion (extracellular to periplasm), rxn08475; MetaCyc TRANS-RXN-8; BiGG FE2t, FE2t1, FE2tex, FE2tpp, FE2utm, FEtm; Rhea 28486, 28487, 28488, 28489; also called EX_fe2_e; TRANS-RXN-8.cp; TRANS-RXNBWI-115534; ferrous iron transport
Fe+2 [outside] <=> Fe+2 [inside]
  TRANS-RXN-8.cp, rxn08476; MetaCyc TRANS-RXN-8; BiGG FE2t, FE2t1, FE2tex, FE2tpp, FE2utm, FEtm; Rhea 28486, 28487, 28488, 28489; also called EX_fe2_e; TRANS-RXNBWI-115534; ferrous iron transport; iron (+2) transport in via permease (no H+); obsolete duplicate of rxn08475, rxn10963, rxn13286, rxn33142, rxn34369
H2O [inside] + ATP [inside] + Fe(III)dicitrate [outside] => ADP [inside] + Phosphate [inside] + H+ [inside] + 2 Citrate [inside] + Fe+3 [inside]
  iron transport from ferric-dicitrate via ABC system (periplasm), rxn08478; dG'0 -7.1 +/- 1.5 kcal/mol (dGPredictor); BiGG FE3DCITabcpp; also called iron transport from ferric-dicitrate via ABC system
H+ [outside] + Fe(III)dicitrate [third compartment] <=> H+ [inside] + Fe(III)dicitrate [outside]
  ferric-dicitrate transport via ton system (extracellular), rxn08479; BiGG FE3DCITtonex; also called ferric-dicitrate transport via ton system
H2O [inside] + ATP [inside] + ferric 2,3-dihydroxybenzoylserine [outside] => ADP [inside] + Phosphate [inside] + H+ [inside] + ferric 2,3-dihydroxybenzoylserine [inside]
  ferric 2,3-dihydroxybenzoylserine transport via ABC system (periplasm), rxn08481; dG'0 -6.3 +/- 0.1 kcal/mol (eQuilibrator); MetaCyc TRANS-RXN-506; BiGG FE3DHBZSabcpp; also called ferric 2,3-dihydroxybenzoylserine transport via ABC system
H+ [outside] + ferric 2,3-dihydroxybenzoylserine [third compartment] <=> H+ [inside] + ferric 2,3-dihydroxybenzoylserine [outside]
  ferric 2,3-dihydroxybenzoylserine transport via ton system (extracellular), rxn08482; BiGG FE3DHBZStonex; also called ferric 2,3-dihydroxybenzoylserine transport via ton system
H2O [inside] + ATP [inside] + Fe(III)hydroxamate [outside] => ADP [inside] + Phosphate [inside] + H+ [inside] + Fe(III)hydroxamate [inside]
  ferric-dicitrate transport via ABC system (periplasm), rxn08483; dG'0 -6.3 +/- 0.1 kcal/mol (eQuilibrator); BiGG FE3HOXabcpp; also called ferric-dicitrate transport via ABC system
H+ [outside] + Fe(III)hydroxamate [third compartment] <=> H+ [inside] + Fe(III)hydroxamate [outside]
  Fe(III)hydroxamine transport via ton system (extracellular), rxn08488; BiGG FE3HOXtonex; also called Fe(III)hydroxamine transport via ton system
H+ [outside] + Fe(III)hydoxamate, unloaded [inside] <=> H+ [inside] + Fe(III)hydoxamate, unloaded [outside]
  Fe(III)hydroxamate unloaded secretion, rxn08489; BiGG FE3HOXUtex
H+ [outside] + Fe(III)hydoxamate, unloaded [outside] <=> H+ [inside] + Fe(III)hydoxamate, unloaded [third compartment]
  Fe(III)hydroxamate unloaded secretion (extracellular), rxn08490; BiGG FE3HOXUtpp; also called Fe(III)hydroxamate unloaded secretion
Fe+3 [inside] <=> Fe+3 [outside]
  iron (III) transport via diffusion (extracellular to periplasm), rxn08492; BiGG FE3tex; Rhea 34971, 34972, 34973, 34974; also called EX_fe3_e; FE3t4; TRANS-RXNBWI-115528.cd; TRANS-RXNBWI-115528.ce; obsolete duplicate of rxn05292, rxn32007, rxn32009, rxn38754
H2O [inside] + ATP [inside] + Ferrichrome [outside] => ADP [inside] + Phosphate [inside] + H+ [inside] + Ferrichrome [inside]
  ferrichrome transport via ABC system (periplasm), rxn08493; dG'0 -6.3 +/- 0.1 kcal/mol (eQuilibrator); MetaCyc TRANS-RXN-298; BiGG FECRMabcpp, FERRICHabc; also called Ferrichrome ABC transport; ferrichrome transport via ABC system; obsolete duplicate of rxn05188
H+ [outside] + Ferrichrome [third compartment] <=> H+ [inside] + Ferrichrome [outside]
  ferrichrome transport via ton system (extracellular), rxn08498; BiGG FECRMtonex; also called ferrichrome transport via ton system
H+ [outside] + Ferrichrome minus Fe(III) [outside] <=> H+ [inside] + Ferrichrome minus Fe(III) [third compartment]
  ferrichrome (minus Fe) secretion (to extracellular), rxn08499; BiGG FECRMUtex; also called ferrichrome (minus Fe) secretion
H+ [outside] + Ferrichrome minus Fe(III) [inside] <=> H+ [inside] + Ferrichrome minus Fe(III) [outside]
  ferrichrome (minus Fe) secretion (to periplasm), rxn08500; BiGG FECRMUtpp; also called ferrichrome (minus Fe) secretion
H2O [inside] + ATP [inside] + Fe-enterochlin [outside] => ADP [inside] + Phosphate [inside] + H+ [inside] + Fe-enterochlin [inside]
  Fe-enterobactin transport via ABC system (periplasm), rxn08501; dG'0 -6.3 +/- 0.1 kcal/mol (eQuilibrator); BiGG FEENTERabcpp; also called Fe-enterobactin transport via ABC system; Fe-enterobactin-ABC transport; obsolete duplicate of rxn05190
H+ [outside] + Enterobactin [outside] <=> H+ [inside] + Enterobactin [third compartment]
  enterochelin transport (secretion periplasm), rxn08506; BiGG FEENTERtex; also called enterochelin transport (secretion)
H+ [outside] + Fe-enterochlin [third compartment] <=> H+ [inside] + Fe-enterochlin [outside]
  Fe-enterobactin transport via ton system (extracellular), rxn08507; BiGG FEENTERtonex; also called Fe-enterobactin transport via ton system
H+ [outside] + Enterobactin [inside] <=> H+ [inside] + Enterobactin [outside]
  enterochelin transport (secretion), rxn08508; MetaCyc TRANS-RXN0-496; BiGG FEENTERtpp; Rhea 29435, 29436, 29437, 29438; also called enterobactin export
H2O [inside] + ATP [inside] + Ferroxamine [outside] => ADP [inside] + Phosphate [inside] + H+ [inside] + Ferroxamine [inside]
  ferroxamine transport via ABC system (periplasm), rxn08509; dG'0 -6.3 +/- 0.1 kcal/mol (eQuilibrator); BiGG FEOXAMabcpp; also called Ferroxamine transport via ABC system; ferroxamine transport via ABC system; obsolete duplicate of rxn05558
H+ [outside] + Ferroxamine [third compartment] <=> H+ [inside] + Ferroxamine [outside]
  ferroxamine transport via ton system (extracellular), rxn08514; BiGG FEOXAMtonex; also called ferroxamine transport via ton system
H+ [outside] + ferroxamine minus Fe(3) [outside] <=> H+ [inside] + ferroxamine minus Fe(3) [third compartment]
  ferroxamine (minus Fe3) secretion (to extracellular), rxn08515; BiGG FEOXAMUtex; also called ferroxamine (minus Fe3) secretion
H+ [outside] + ferroxamine minus Fe(3) [inside] <=> H+ [inside] + ferroxamine minus Fe(3) [outside]
  ferroxamine (minus Fe3) secretion (to periplasm), rxn08516; BiGG FEOXAMUtpp; also called ferroxamine (minus Fe3) secretion
Formate [outside] + H+ [outside] <=> Formate [inside] + H+ [inside]
  formate transport via proton symport (uptake only, periplasm), rxn08524; BiGG FORt2, FORt2pp; also called formate transport in via proton symport; formate transport out via proton symport; formate transport via proton symport (uptake only); obsolete duplicate of rxn05559, rxn34214, rxn34215, rxn34216, rxn34459
Formate [inside] <=> Formate [outside]
  formate transport via diffusion (extracellular to periplasm), rxn08525; MetaCyc TRANS-RXN-1; BiGG FORt, FORtex, FORtm, FORtppi, U203; Rhea 29679, 29680, 29681, 29682; also called EX_for_e; JM_Cre_779; TRANS-RXN-1.cp; Transport of formate
Formate [inside] <=> Formate [outside]
  TRANS-RXN-1.cp, rxn08526; MetaCyc TRANS-RXN-1; BiGG FORt, FORtex, FORtm, FORtppi, U203; Rhea 29679, 29680, 29681, 29682; also called EX_for_e; JM_Cre_779; Transport of formate; formate transport; obsolete duplicate of rxn08525, rxn09682, rxn09754, rxn34095
H+ [outside] + fructoselysine [outside] <=> H+ [inside] + fructoselysine [inside]
  Fructoselysine transport via proton symport (periplasm), rxn08533; BiGG FRULYSt2pp; also called Fructoselysine transport via proton symport
fructoselysine [inside] <=> fructoselysine [outside]
  fructoselysine transporter via diffusion (extracellular), rxn08534; MetaCyc TRANS-RXN0-417; BiGG FRULYStex; Rhea 28454, 28455, 28456, 28457; also called TRANS-RXN0-417.cp; fructoselysine transporter via diffusion
Phosphoenolpyruvate [inside] + D-Fructose [outside] => Pyruvate [inside] + D-fructose-6-phosphate [inside]
  Fructose transport via PEP:Pyr PTS (f6p generating) (periplasm), rxn08535; dG'0 -9.9 +/- 0.2 kcal/mol (eQuilibrator); BiGG FRUpts2, FRUpts2pp; also called Fructose transport via PEP:Pyr PTS (f6p generating)
Phosphoenolpyruvate [inside] + D-Fructose [outside] => Pyruvate [inside] + D-fructose-1-phosphate [inside]
  D-fructose transport via PEP:Pyr PTS (periplasm), rxn08536; dG'0 -10.8 +/- 1.5 kcal/mol (dGPredictor); BiGG FRUpts, FRUptspp; also called D-fructose transport via PEP:Pyr PTS; TRANS-RXN-158.cp; fructose-specific PTS system enzyme IIBC component; mannose-specific PTS system component IIAB; obsolete duplicate of rxn05560, rxn29064
D-Fructose [inside] <=> D-Fructose [outside]
  D-fructose transport via diffusion (extracellular to periplasm), rxn08537; BiGG FRUtex, HXT10_3, HXT11_4, HXT13_2, HXT15_2, HXT16_2; Rhea 60372, 60373, 60374, 60375; also called D-fructose transport via diffusion; Low-affinity glucose transporter HXT1
H+ [outside] + D-Fructuronate [outside] <=> H+ [inside] + D-Fructuronate [inside]
  D-fructuronate transport via proton symport, reversible (periplasm), rxn08538; BiGG FRUURt2rpp; Rhea 28871, 28872, 28873, 28874; also called D-fructuronate transport via proton symport, reversible
D-Fructuronate [inside] <=> D-Fructuronate [outside]
  D-fructuronate transport via diffusion (extracellular), rxn08539; BiGG FRUURtex; also called D-fructuronate transport via diffusion
L-Fucose [inside] <=> L-Fucose [outside]
  L-fucose transport via diffusion (extracellular to periplasm), rxn08540; BiGG FUCtex; Rhea 35003, 35004, 35005, 35006; also called L-fucose transport via diffusion